MNXR173810: ATP:hygromycin-B 4-O-phosphotransferase

Reaction: 2 H(+) + ADP + 4-O-Phosphohygromycin B = ATP + hygromycin B
Mass and charge balanced.
Compounds:
- H(+) (MNXM1; mnx:PROTON), H, charge 1, SMILES [H+]
- ADP (MNXM40333; chebi:456216), C10H12N5O10P2, charge -3, SMILES NC1=NC=NC2=C1N=CN2[C@@H]1O[C@H](COP(=O)([O-])OP(=O)([O-])[O-])[C@@H](O)[C@H]1O
- 4-O-Phosphohygromycin B (MNXM738141; keggC:C19850), C20H38N3O16P, charge 0, SMILES CN[C@H]1C[C@@H](N)[C@H](O)[C@@H](O[C@@H]2O[C@H](CO)[C@H](O)[C@@H]3OC4(O[C@H]23)O[C@H]([C@@H](N)CO)[C@H](O)[C@H](O)[C@H]4O)[C@@H]1OP(=O)(O)O
- ATP (MNXM3; chebi:30616), C10H12N5O13P3, charge -4, SMILES NC1=NC=NC2=C1N=CN2[C@@H]1O[C@H](COP(=O)([O-])OP(=O)([O-])OP(=O)([O-])[O-])[C@@H](O)[C@H]1O
- hygromycin B (MNXM732871; metacycM:HYGROMYCIN-B), C20H40N3O13, charge 3, SMILES C[NH2+][C@H]1C[C@@H]([NH3+])[C@H](O)[C@@H](O[C@@H]2O[C@H](CO)[C@H](O)[C@@H]3OC4(O[C@H]23)O[C@H]([C@H]([NH3+])CO)[C@H](O)[C@H](O)[C@H]4O)[C@@H]1O
EC numbers: 2.7.1.163 (hygromycin B 4-O-kinase)

The same reaction in each source database:
- ModelSEED rxn16577 (ATP:hygromycin-B 4-O-phosphotransferase; R09729): ATP + Hygromycin B = ADP + H+ + 4-O-Phosphohygromycin B
